Pathway figure: Model summarizing 1O2-induced signaling pathways in the chloroplast
Paper: The Arabidopsis SAFEGUARD1 suppresses singlet oxygen-induced stress responses by protecting grana margins. Liangsheng Wang, et al. Proc Natl Acad Sci U S A. 2020 Mar 24;117(12):6918-6927. PMC7104384, F6
Text mining of the figure suggests these Homo sapiens genes: TNFSF14, FRMD6, DEXI

Caption: A model summarizing 1O2-induced signaling pathways in the chloroplast. (A) Under high L, 1O2 is mainly produced in the GC (PSII RC) by transfer of energy from excited triplet state P680 chlorophyll (3P680) to ground state oxygen (3O2) (). The 1O2 produced in the PSII RC leads to rapid turnover of the D1 protein () and oxidizes β-carotene (). The β-carotene oxidation product β-CC can induce a signaling cascade that confers plant tolerance to photo-oxidative stress (). (B) 1O2 produced in the PSII RC can also lead to programmed cell death (PCD) via a pathway that involves OXI1 kinase and jasmonic acid (JA) (). (C) In the GMs, 1O2 is mainly produced from intermediates of tetrapyrrole biosynthesis (Pchlide, ProtoIX) (, ) and in lesser amounts from free chlorophyll resulting from PSII RC turnover (). 1O2 generated from ProtoIX damages the chloroplasts, which are subsequently ubiquitinated and degraded. This process involves the E3 ubiquitin ligase PUB4 and is independent of the EX1 protein (). (D) However, when 1O2 is produced from Pchlide, EX1 is necessary for initiating another signaling transduction cascade (). 1O2 generated from Pchlide oxidizes proteins nearby, including EX1. The oxidized EX1 proteins are then cleaved by the FtsH protease, and the proteolysis products of the EX1 protein (DEX1) probably serve as a signal to induce PCD in young seedlings and growth inhibition in mature plants (, ). (E) The 1O2 generated from Pchlide can induce an EX1-independent signaling pathway that is suppressed by the SAFE1 protein. The stroma-localized SAFE1 protein is a negative regulator and functions as a “protector” of GMs. Without this protector, 1O2 generated from Pchlide would damage GMs, and the damaged GMs (DGM) would initiate EX1-independent signaling and would lead to cell death in young seedlings and growth inhibition of mature plants. The signaling cascades suggested by recent studies are indicated by solid arrows, while the predicted cascades are shown by dashed arrows.
